NANS (N-acetylneuraminic acid synthase)
Signalling relations curated in SPIKE. Organism: Homo sapiens.

- Upstream: MYC activates (+) NANS by transcription regulation. MYC putative target genes [Zeller 2006, PMID 17093053]
- Interacts with: TNIK (Y2H) [PMID 17145710]; HSP90AB1 (Y2H) [PMID 16263121, 17145710]